# I negative (adult i)
KEGG network element N01704, Homo sapiens
Type: Variant

## Definition
i_antigen // GCNT2*I-

## Steps
1) The allele GCNT2*I- (GCNT2*) does not act on i_antigen (nLc6Cer).

## Variants
  2651v2 (GCNT2*I-)  GCNT2 I- (i adult) allele

## Metabolites
  nLc6Cer (G00067)

## Genes
  GCNT2; glucosaminyl (N-acetyl) transferase 2 (I blood group) (GeneID 2651)

## Network maps
  Blood group carbohydrate antigen biosynthesis (nt06035)

## Pathways
  Glycosphingolipid biosynthesis - lacto and neolacto series (hsa00601)

## References
  Yu LC et al. Molecular basis of the adult i phenotype and the gene responsible for the expression of the human blood group I antigen. Blood 98:3840-5 (2001) doi:10.1182/blood.v98.13.3840
